Causal activity model. Organism: Xenopus tropicalis.

1. activity of fosl1 [PMID 34188056]
   input: junb [PMID 34188056]
   is causally upstream of or within step 2 (positive regulation of cardiac muscle cell proliferation) [PMID 34188056]
2. positive regulation of cardiac muscle cell proliferation
   part of: cardiac muscle tissue regeneration [PMID 34188056]

Gene products: fosl1, junb

Model: Cardiac muscle cell regeneration via Fosl1 (X. tropicalis).